neopentalenoketolactone and pentalenate biosynthesis (MetaCyc pathway)

15 reactions in ModelSEED biochemistry, ordered through shared intermediates.

1. Farnesyldiphosphate <=> PPi + Pentalenene
  2-trans,6-trans-farnesyldiphosphate diphosphate-lyase (cyclizing, pentalenene-forming), rxn01656; EC 4.2.3.7
2. NADPH + O2 + H+ + Pentalenene => H2O + NADP + Pentalen-13-ol
  pentalenene,NADPH:oxygen 13-oxidoreductase (hydroxylating), rxn16653; EC 1.14.13.133
3. NADPH + O2 + H+ + Pentalen-13-ol => 2 H2O + NADP + Pentalen-13-al
  pentalen-13-ol,NADPH:oxygen 13-oxidoreductase, rxn16654; EC 1.14.13.133
4. NADPH + O2 + Pentalen-13-al => H2O + NADP + 1-deoxypentalenate
  RXN-12652.c, rxn23080; EC 1.14.13.-
5. O2 + 2-Oxoglutarate + 1-deoxypentalenate => CO2 + Succinate + 11beta-hydroxy-1-deoxypentalenate
  1-deoxypentalenate dioxygenase, rxn23079; EC 1.14.11.-, 1.14.11.35
6. NAD + 11beta-hydroxy-1-deoxypentalenate <=> NADH + H+ + 1-deoxy-11-oxopentalenate
  11beta-hydroxy-1-deoxypentalante dehydrogenase, rxn23086; EC 1.1.1.340, 1.14.13.-
7. NADPH + O2 + H+ + 1-deoxy-11-oxopentalenate => H2O + NADP + neopentalenolactone D
  1-deoxy-11-oxopentalenate monooxygenase (neopentalenolactone D producing), rxn23089; EC 1.14.13.-, 1.14.13.171
8. O2 + 2-Oxoglutarate + neopentalenolactone D => H2O + CO2 + Succinate + neopentalenolactone E
  neopentalenolactone D dioxygenase, rxn23090; EC 1.14.11.-, 1.14.20.-
9. O2 + 2-Oxoglutarate + neopentalenolactone E => CO2 + Succinate + neopentalenolactone F
  neopentalenolactone E dioxygenase, rxn23091; EC 1.14.11.-
10. neopentalenolactone F <=> neopentalenoketolactone
  RXN-12664.c, rxn23092
11. NADPH + O2 + H+ + 1-deoxypentalenate => H2O + NADP + pentalenate
  1-deoxypentalenate monooxygenase, rxn27008; EC 1.14.13.-
12. O2 + H+ + Pentalen-13-al + 2 Reduced-ferredoxins <=> H2O + 1-deoxypentalenate + 2 Oxidized-ferredoxins
  unnamed reaction, rxn41624
13. O2 + 2 H+ + 1-deoxypentalenate + 2 Reduced-ferredoxins <=> H2O + pentalenate + 2 Oxidized-ferredoxins
  unnamed reaction, rxn46700; EC 1.14.15.11
14. O2 + 2 H+ + Pentalenene + 2 Reduced-ferredoxins <=> H2O + Pentalen-13-ol + 2 Oxidized-ferredoxins
  PtlI, rxn42678
15. O2 + 2 H+ + Pentalen-13-ol + 2 Reduced-ferredoxins <=> 2 H2O + Pentalen-13-al + 2 Oxidized-ferredoxins
  PtlI, rxn45625

Classes: Antibiotic Biosynthesis; Secondary Metabolite Biosynthesis